Reaction: n UDP-glucose + 4-O-{Poly[(2R)-glycerophospho]-(2R)-glycerophospho}-N-acetyl-beta-D-mannosaminyl-(1->4)-N-acetyl-alpha-D-glucosaminyl-diphospho-ditrans,octacis-undecaprenol <=> n UDP + 4-O-{Poly[(2R)-2-alpha-D-glucosyl-1-glycerophospho]-(2R)-glycerophospho}-N-acetyl-beta-D-mannosaminyl-(1->4)-N-acetyl-alpha-D-glucosaminyl-diphospho-ditrans,octacis-undecaprenol
KEGG reaction R12807

Equation:
n UDP-glucose + 4-O-{Poly[(2R)-glycerophospho]-(2R)-glycerophospho}-N-acetyl-beta-D-mannosaminyl-(1->4)-N-acetyl-alpha-D-glucosaminyl-diphospho-ditrans,octacis-undecaprenol <=> n UDP + 4-O-{Poly[(2R)-2-alpha-D-glucosyl-1-glycerophospho]-(2R)-glycerophospho}-N-acetyl-beta-D-mannosaminyl-(1->4)-N-acetyl-alpha-D-glucosaminyl-diphospho-ditrans,octacis-undecaprenol

Compounds:
- UDP (C00015, C9H14N2O12P2)
- UDP-glucose (C00029, C15H24N2O17P2)
- 4-O-{Poly[(2R)-glycerophospho]-(2R)-glycerophospho}-N-acetyl-beta-D-mannosaminyl-(1->4)-N-acetyl-alpha-D-glucosaminyl-diphospho-ditrans,octacis-undecaprenol (C22411, C74H125N2O22P3(C3H7O5P)n)
- 4-O-{Poly[(2R)-2-alpha-D-glucosyl-1-glycerophospho]-(2R)-glycerophospho}-N-acetyl-beta-D-mannosaminyl-(1->4)-N-acetyl-alpha-D-glucosaminyl-diphospho-ditrans,octacis-undecaprenol (C22412, C74H125N2O22P3(C9H17O10P)n)

Enzymes:
- poly(glycerol-phosphate) alpha-glucosyltransferase (EC 2.4.1.52)

Orthologs:
- poly(glycerol-phosphate) alpha-glucosyltransferase (tagE, K00712)

Comment:
- Same as: R12862
